SGTA: pathway-derived functional interactions
Reactome functional interaction network. Organism: Homo sapiens.

- SGTA is acted on by [catalysis, same complex, shared input] ALDH3A2, CYB5A, EMD, GET3, HMOX1, OTOF, SEC61B, SEC61G, SERP1, STX1A, STX5, UBE2J2, VAMP2, VAPA.
- SGTA is functionally linked, without direction, to [same complex, shared input] APP, BAG6, GET4, PRNP, UBL4A.